EC 1.1.1.8: glycerol-3-phosphate dehydrogenase (NAD+) (BRENDA) (part 8 of 8)

Names used (continued):
- GRMZM2G155348_T01 (gene ID); Zea mays [Zhao 2018]
- GRMZM2G173195_T01 (gene ID); Zea mays [Zhao 2018]
- GRMZM6G161711_T01 (gene ID); Zea mays [Zhao 2018]
- L-glycerol 3-phosphate dehydrogenase; Saccharomyces cerevisiae [Popp 2008]
- mGPDH; Homo sapiens, Rattus norvegicus [Chowdhury 2005, Mracek 2005]
- NAD+-dependent G3P dehydrogenase; Saccharomyces cerevisiae [Guadalupe-Medina 2014]
- NAD+-dependent glycerol 3-phosphate dehydrogenase; Clonorchis sinensis [Fan 2011]
- NAD+-dependent glycerol-3-phosphate dehydrogenase; Pichia kudriavzevii, Mortierella alpina, Dunaliella salina [Chen 2008, Yang 2017, Cai 2013]
- NAD+-GPDH; Chlamydomonas reinhardtii [Herrera-Valencia 2012]
- NAD-dependent cG3PDH; Mus musculus [Hagopian 2008]
- NAD-dependent glycerol-3-phosphate dehydrogenase; Bacillus subtilis [Lakshmanan 2015]
- NADP+-dependent glycerol 3-phosphate dehydrogenase; Wickerhamiella versatilis [Mizushima 2016]
- SFD1 (gene name, i.e. suppressor of fatty acid desaturase 1); Arabidopsis thaliana [Singh 2016]
- SFD1/GLY1; Arabidopsis thaliana [Singh 2016]
- ZEAMMB73_Zm00001d010670; Zea mays [Zhao 2018]
- ZEAMMB73_Zm00001d041962; Zea mays [Zhao 2018]
- ZEAMMB73_Zm00001d042152; Zea mays [Zhao 2018]
- ZmGPDH1; Zea mays [Zhao 2018]
- ZmGPDH3; Zea mays [Zhao 2018]
- ZmGPDH4; Zea mays [Zhao 2018]
- ZmGPDH5; Zea mays [Zhao 2018]

References:
[Chowdhury 2005] Chowdhury, S.K.; Gemin, A.; Singh, G. High activity of mitochondrial glycerophosphate dehydrogenase and glycerophosphate-dependent ROS production in prostate cancer cell lines (2005), Biochem. Biophys. Res. Commun., 333, 1139-1145.
[Mracek 2005] Mracek, T.; Jesina, P.; Krivakova, P.; Bolehovska, R.; Cervinkova, Z.; Drahota, Z.; Houstek, J. Time-course of hormonal induction of mitochondrial glycerophosphate dehydrogenase biogenesis in rat liver (2005), Biochim. Biophys. Acta, 1726, 217-223.
[Popp 2008] Popp, A.; Nguyen, H.T.; Boulahya, K.; Bideaux, C.; Alfenore, S.; Guillouet, S.E.; Nevoigt, E. Fermentative production of L-glycerol 3-phosphate utilizing a Saccharomyces cerevisiae strain with an engineered glycerol biosynthetic pathway (2008), Biotechnol. Bioeng., 100, 497-505.
[Chen 2008] Chen, X.; Fang, H.; Rao, Z.; Shen, W.; Zhuge, B.; Wang, Z.; Zhuge, J. Cloning and characterization of a NAD(+)-dependent glycerol-3-phosphate dehydrogenase gene from Candida glycerinogenes, an industrial glycerol producer (2008), FEMS Yeast Res., 8, 725-734.
[Hagopian 2008] Hagopian, K.; Ramsey, J.J.; Weindruch, R. Enzymes of glycerol and glyceraldehyde metabolism in mouse liver: effects of caloric restriction and age on activities (2008), Biosci. Rep., 28, 107-115.
[Herrera-Valencia 2012] Herrera-Valencia, V.A.; Macario-Gonzalez, L.A.; Casais-Molina, M.L.; Beltran-Aguilar, A.G.; Peraza-Echeverria, S. In silico cloning and characterization of the glycerol-3-phosphate dehydrogenase (GPDH) gene family in the green microalga Chlamydomonas reinhardtii (2012), Curr. Microbiol., 64, 477-485.
[Fan 2011] Fan, Y.; Wang, X.; Deng, C.; Huang, Y.; Wang, L.; Chen, W.; Liang, C.; Li, X.; Wu, Z.; Yu, X. Molecular cloning, expression, and immunolocalization of the NAD+-dependent glycerol 3-phosphate dehydrogenase (GPD) from Clonorchis sinensis (2011), Parasitol. Res., 109, 621-626.
[Mizushima 2016] Mizushima, D.; Iwata, H.; Ishimaki, Y.; Ogihara, J.; Kato, J.; Kasumi, T. Two glycerol 3-phosphate dehydrogenase isogenes from Candida versatilis SN-18 play an important role in glycerol biosynthesis under osmotic stress (2016), J. Biosci. Bioeng., 121, 523-529.
[Lakshmanan 2015] Lakshmanan, M.; Yu, K.; Koduru, L.; Lee, D.Y. In silico model-driven cofactor engineering strategies for improving the overall NADP(H) turnover in microbial cell factories (2015), J. Ind. Microbiol. Biotechnol., 42, 1401-1414.
[Yang 2017] Yang, H.; Chen, H.; Hao, G.; Mei, T.; Zhang, H.; Chen, W.; Chen, Y. Increased fatty acid accumulation following overexpression of glycerol-3-phosphate dehydrogenase and suppression of beta-oxidation in oleaginous fungus Mortierella alpina (2017), Eur. J. Lipid Sci. Technol., 119, n/a 1600113.
[Singh 2016] Singh, V.; Singh, P.K.; Siddiqui, A.; Singh, S.; Banday, Z.Z.; Nandi, A.K. Over-expression of Arabidopsis thaliana SFD1/GLY1, the gene encoding plastid localized glycerol-3-phosphate dehydrogenase, increases plastidic lipid content in transgenic rice plants (2016), J. Plant Res., 129, 285-293.
[Guadalupe-Medina 2014] Guadalupe-Medina, V.; Metz, B.; Oud, B.; van Der Graaf, C.M.; Mans, R.; Pronk, J.T.; van Maris, A.J. Evolutionary engineering of a glycerol-3-phosphate dehydrogenase-negative, acetate-reducing Saccharomyces cerevisiae strain enables anaerobic growth at high glucose concentrations (2014), Microb. Biotechnol., 7, 44-53.
[Cai 2013] Cai, M.; He, L.H.; Yu, T.Y. Molecular clone and expression of a NAD+-dependent glycerol-3-phosphate dehydrogenase isozyme gene from the halotolerant alga Dunaliella salina (2013), PLoS ONE, 8, e62287.
[Zhao 2018] Zhao, Y.; Li, X.; Wang, F.; Zhao, X.; Gao, Y.; Zhao, C.; He, L.; Li, Z.; Xu, J. Glycerol-3-phosphate dehydrogenase (GPDH) gene family in Zea mays L. Identification, subcellular localization, and transcriptional responses to abiotic stresses (2018), PLoS ONE, 13, e0200357 .